Regulated entity: Chemoattraction_of_axon
Type: phenotype
Organism: Homo sapiens
Identifier: SIGNOR-PH197

Curated causal relations that act on it:
1. CAMK2A (Calcium/calmodulin-dependent protein kinase type II subunit alpha) up-regulates Chemoattraction_of_axon (phenotype) (indirect).
  Evidence (PMID 15363394; Homo sapiens): In this study, we have identified CaMKII and CaN-PP1 as the downstream effectors of localized Ca2+ signals in mediating attractive and repulsive turning responses of growth cones, respectively. Local Ca2+ elevation activates CaMKII and CaN-PP1 for attraction and repulsion, respectively.
2. DCC (Netrin receptor DCC) up-regulates Chemoattraction_of_axon (phenotype) (indirect).
  Evidence (PMID 25881791; Homo sapiens, nervous system): DCC constitutively expresses on the axonal surface. Netrin-1-binding to DCC induces chemoattraction
3. NEO1 (Neogenin) up-regulates Chemoattraction_of_axon (phenotype) (indirect).
  Evidence (PMID 17204444): Neogenin, a close relative of the axon guidance receptor Deleted in Colorectal Cancer (DCC), has been shown to be a receptor for members of the Netrin and Repulsive Guidance Molecule (RGM) families. While Netrin-1-Neogenin interactions result in a chemoattractive axon guidance response, the interaction between Neogenin and RGMa induces a chemorepulsive response.